Molybdopterin biosynthesis in Saccharolobus islandicus (strain Y.N.15.51 / Yellowstone #2) (Sulfolobus islandicus)

Class: Cofactor biosynthesis

Member: Probable GTP 3',8-cyclase, gene moaA (YN1551_1068), UniProt C3NGB5, EC 4.1.99.22
  GTP + AH2 + S-adenosyl-L-methionine = (8S)-3',8-cyclo-7,8-dihydroguanosine 5'-triphosphate + 5'-deoxyadenosine + L-methionine + A + H(+) [RHEA:49576]
  Cofactors: [4Fe-4S] cluster
  Function: Catalyzes the cyclization of GTP to (8S)-3',8-cyclo-7,8-dihydroguanosine 5'-triphosphate.
  Evidence for the pathway: by sequence model
